Organism: Homo sapiens
Source: HPA subcellular, additional location

Members (2):
- AFG3L2, CYB5R3

Category: Calyx;Connecting piece;Mid piece;Perinuclear theca;Principal piece